Reaction: ATP + 1-Alkyl-sn-glycerol <-> ADP + 1-Alkyl-sn-glycero-3-phosphate (SABIO-RK)
Pathways: Ether lipid metabolism
KEGG Reaction: R04126